Tox: innate immunity interactions
Curated in InnateDB. Organism: Mus musculus.

Nfil3 interacts with Tox (physical association). chromatin immunoprecipitation assay, T cell, T-cell lymphoma cell, PMID 25310240